CER10, very-long-chain enoyl-CoA reductase (Arabidopsis thaliana)

Lipid-related gene in the LIPID MAPS Proteome Database (LMP011438). Gene ID 824702. UniProt Q9M2U2.

Synonyms: ATTSC13; CER10; ECERIFERUM 10; ECR; ENOYL-COA REDUCTASE; TSC13
Alternate names: very-long-chain enoyl-CoA reductase
EC Number: 1.3.1.93
Summary: Enoyl-CoA reductase is involved in all very long chain fatty acids (VLCFA) elongation reactions that are required for cuticular wax, storage lipid and sphingolipid metabolism. The protein is located in the ER, but in contrast to its yeast homolog TSC13 is not particularly enriched in the nuclear envelope-vacuole junction. Mutants in this gene show abnormal organ morphology and stem glossiness. Cells in all tissues are only about 1/3 of the size of wild type cells. The morphological changes are most likely to result from the reduction in the VLCFA content of sphingolipids. Mutants also show abnormalities in the endocytic membrane organization and transport.
Catalytic Activity: A very-long-chain acyl-CoA + NADP(+) = a very- long-chain trans-2,3-dehydroacyl-CoA + NADPH.
Disruption Phenotype: Abnormal organ morphology and stem glossiness. {ECO:0000269 PubMed:15829606}.
Function: Enoyl-CoA reductase responsible for the second reduction step in very long-chain fatty acids (VLCFAs) synthesis. Required for the elongation of fatty acids precursors of sphingolipids, storage lipids and cuticular waxes. {ECO:0000269 PubMed:14673020, ECO:0000269 PubMed:15829606}.
Pathway: Lipid metabolism; fatty acid biosynthesis.
Similarity: Belongs to the steroid 5-alpha reductase family. {ECO:0000305}.
Subcellular Location: Endoplasmic reticulum membrane {ECO:0000269 PubMed:15829606}; Multi-pass membrane protein {ECO:0000269 PubMed:15829606}.
Subunit: Part of the fatty acid elongase complex which contains a beta-ketoacyl-CoA synthase (KCS), a beta-ketoacyl-CoA reductase (KCR), a beta-hydroxyacyl-CoA dehydratase (HCD) and an enoyl-CoA reductase (ECR). {ECO:0000305}.
Tissue Specificity: Expressed in roots, leaves, stems, flowers and siliques. Detected in mature seeds. {ECO:0000269 PubMed:14673020}.
KEGG pathways: Biosynthesis of unsaturated fatty acids; Fatty acid elongation
Reactome pathways: Synthesis of very long-chain fatty acyl-CoAs
GO function: fatty acid elongase activity (IMP); trans-2-enoyl-CoA reductase (NADPH) activity (IGI)
GO process: fatty acid biosynthetic process (IEA); sphingolipid metabolic process (IMP); wax biosynthetic process (IMP)
GO component: endoplasmic reticulum (IDA); endoplasmic reticulum membrane (IDA); fatty acid elongase complex (TAS); integral component of membrane (IEA); plasma membrane (IDA)
Domains: 3-oxo-5-alpha-steroid 4-dehydrogenase, C-terminal